Reaction catalysed:
- RNA = a 5'-hydroxy-ribonucleotide + n nucleoside-2',3'-cyclophosphates
Cofactors recorded on its proteins: Mg(2+) (2), Ca(2+) (1)

Swiss-Prot proteins (2 in 2 organisms):
- Acidaminococcus sp. (strain BV3L6): cas12a (U2UMQ6)
- Francisella tularensis subsp. novicida (strain ATCC 15482 / CCUG 33449 / U112): cas12a (A0Q7Q2)

This is EC 4.6.1.22, Bacillus subtilis ribonuclease.
Other names: bacterial RNA lyase
Class: Lyases (EC 4.-.-.-) > Phosphorus-oxygen lyases (EC 4.6.-.-) > Phosphorus-oxygen lyases (EC 4.6.1.-)
Comments:
- This enzyme catalyzes endonucleolytic cleavage to 2',3'-cyclic nucleotides.
- The cyclic products may be hydrolyzed to the corresponding 3'-phosphates by EC 3.1.4.16.
- The enzyme from Bacillus subtilis is inhibited by ATP.
- Formerly EC 3.1.27.2.
